PTGER4
Type: protein
Organism: Homo sapiens
Identifier: P35408
Protein name: Prostaglandin E2 receptor EP4 subtype

Curated causal relations that act on it:
1. prostaglandin E2 (small molecule) up-regulates PTGER4 by chemical activation.
  Evidence (PMID 15299086; Homo sapiens): Pge2 is the ligand for four ep receptor subtypes termed ep1 to ep4.
2. prostaglandin E2(1-) (small molecule) up-regulates the activity of PTGER4 by chemical activation.
  Evidence (PMID 31160049; Homo sapiens, HEK-293A cell; Ligand-GPCR dataset): Here we systematically quantified ligand-induced interactions between 148 GPCRs and all 11 unique G alpha subunit C-termini. For each receptor, we probed chimeric G alpha subunit activation via a transforming growth factor-alpha (TGF alpha) shedding response in HEK293 cells lacking endogenous Gq/11- and G12/13- signaling.   We defined positive coupling if any member of the subfamily scored LogRAi ≥ -1 and negative coupling if all of the members scored LogRAi < -1 (Figure 3A-B). ROC analysis gives AUC = 0.78 (Figure S4A) when considering high-confidence known coupling data and suggested a threshold of LogRAi ≥ -1.0 for defining true couplings.   The score associated to this interaction has a LogRAi ≥ -1.0.